Ortholog: 26S proteasome regulatory subunit T6
KEGG ortholog K03066
Symbol: PSMC5, RPT6

## Pathways
- Proteasome (map03050)
- Alzheimer disease (map05010)
- Parkinson disease (map05012)
- Amyotrophic lateral sclerosis (map05014)
- Huntington disease (map05016)
- Spinocerebellar ataxia (map05017)
- Prion disease (map05020)
- Pathways of neurodegeneration - multiple diseases (map05022)
- Epstein-Barr virus infection (map05169)

## Functional classification
- KEGG Orthology (KO) > Brite Hierarchies > Protein families: genetic information processing > Proteasome
- Proteasome > Eukaryotic proteasome > Regulatory particles > PA700 (19S proteasome) > ATPase subunits

## Genes in model organisms
- Homo sapiens (human): PSMC5
- Mus musculus (house mouse): Psmc5
- Drosophila melanogaster (fruit fly): Rpt6, Rpt6R
- Caenorhabditis elegans (nematode): F56F11.4, rpt-6
- Saccharomyces cerevisiae (budding yeast): RPT6
- Arabidopsis thaliana (thale cress): RPT6A, AT5G20000
- Rattus norvegicus (rat): Psmc5
- Danio rerio (zebrafish): psmc5
- Schizosaccharomyces pombe (fission yeast): rpt6
- Oryza sativa japonica (Japanese rice): 4328674, P0457B11.5

## Cross-references
- COG: COG1222

## References
- Akiyama K et al. cDNA cloning of a new putative ATPase subunit p45 of the human 26S proteasome, a homolog of yeast transcriptional factor Sug1p. FEBS Lett 363:151-6 (1995) PMID:7729537
- Bhat KP et al. The 19S proteasome ATPase Sug1 plays a critical role in regulating MHC class II transcription. Mol Immunol 45:2214-24 (2008) doi:10.1016/j.molimm.2007.12.001
- Gillette TG et al. Differential roles of the COOH termini of AAA subunits of PA700 (19 S regulator) in asymmetric assembly and activation of the 26 S proteasome. J Biol Chem 283:31813-22 (2008) doi:10.1074/jbc.M805935200
